AT1G33700, Beta-glucosidase, GBA2 type protein (Arabidopsis thaliana)
============================================================

Lipid-related gene in the LIPID MAPS Proteome Database (LMP010658). Gene ID 840261. UniProt F4HR96.

Synonyms: F14M2.16; F14M2_16
Catalytic Activity: D-glucosyl-N-acylsphingosine + H(2)O = D- glucose + N-acylsphingosine.
Function: Non-lysosomal glucosylceramidase that catalyzes the conversion of glucosylceramide to free glucose and ceramide.
Similarity: Belongs to the non-lysosomal glucosylceramidase family.
Subcellular Location: Cell membrane .
GO function: glucosylceramidase activity (IEA)
GO process: glucosylceramide catabolic process (IEA)
GO component: integral component of membrane (IEA); plasma membrane (IEA); vacuole (IDA)
Domains: Beta-glucosidase, GBA2 type; Beta-glucosidase, GBA2 type, N-terminal; Glucosylceramidase; Six-hairpin glycosidase; Six-hairpin glycosidase-like